Regulon: GntR regulon
Organism: Oceanobacillus iheyensis HTE831
Source: RegPrecise 3
Regulator type: Transcription factor
Regulation mode: repressor
Size: 4 genes in 1 operons
Method: comparative genomics reconstruction; positions are relative to the first gene's start codon
Biological process: Gluconate utilization
Effector: D-gluconate; D-glucono-delta-lactone
Regulator family: GntR/Others
Regulator locus tag: OB3190
Regulog: GntR - Bacillales

Regulated operons:
- gntR-gntK-gntP-gntZ. Site: ATACTTGTATACAAGTAT at -43 (score 7.3). Genes: gntR (OB3190): Transcriptional repressor of gluconate utilization, GntR family; gntK (OB3189): Gluconokinase (EC 2.7.1.12); gntP (OB3188): H+:gluconate symporter; gntZ (OB3187): 6-phosphogluconate dehydrogenase, decarboxylating (EC 1.1.1.44).
